Palmitates
Bos taurus, Comparative Toxicogenomics Database, MeSH D010168

Palmitates results in increased expression of mRNA:
- CPT1A (PMID 18565938)
